Cytosolic GST [cytosol]
Signalling relations curated in SPIKE. Organism: Homo sapiens.
Cytosolic GST [cytosol]

Family with members: GSTM1, GSTO1, GSTP1, GSTO2, GSTA2, GSTA3, GSTA1, GSTA5, GSTA4